tetrathionate reduction I (to thiosulfate)

Source: MetaCyc pathway diagram

Identifier: PWY-5358

Processes:
1. 2 H+ [outer membrane-bounded periplasmic space] + tetrathionate [outer membrane-bounded periplasmic space] + A(H2) => A + 2 thiosulfate [outer membrane-bounded periplasmic space] + 2 H+
   catalysed by: tetrathionate reductase (TtrA, TtrC, TtrB) (needs or is activated by guanylyl molybdenum cofactor [cell outer membrane], a [4Fe-4S] iron-sulfur cluster [cell outer membrane]); TsdA; Otr [outer membrane-bounded periplasmic space]
